Organism: Pseudomonas aeruginosa PAO1
Location: Cytoplasmic Membrane
General function: phosphorelay signal transduction system, signal transduction, phosphorylation, cellular response to antibiotic
Specific function: phosphorelay sensor kinase activity, transferase activity, transferring phosphorus-containing groups, signal transducer activity

Protein: PmrB: two-component regulator system signal sensor kinase PmrB (pmrB, PA4777)